Paf1 (MGI:MGI:1923988)
GO-CAM causal activity model. Organism: Mus musculus.

Annotated activities:
- Paf1 has chromatin binding [direct assay: PMID 22252316]
- Paf1 has protein binding; input Leo1 [physical interaction: PMID 22252316]